Curated chemical-gene interactions, Comparative Toxicogenomics Database
Organism: Rattus norvegicus

The compound binds to protein:
- Htr1b (PMID 11888550)

Compound: 1-(3-(5-(1,2,4-triazol-4-yl)-1H-indol-3-yl)propyl)-4-(2-(3-fluorophenyl)ethyl)piperazine (MeSH C117663)
